# Optic Atrophies, Hereditary
Organism: Homo sapiens
Source: DisGeNet, disease

Members (2):
1. MT-ND4, MT-ND6